Organism: Salmonella paratyphi B (strain ATCC BAA-1250 / SPB7)

Sub-pathway: L-glutamate 5-semialdehyde from L-glutamate
Step 1 of 2: Glutamate 5-kinase, gene proB (SPAB_03279), UniProt A9MY03, EC 2.7.2.11
  L-glutamate + ATP = L-glutamyl 5-phosphate + ADP [RHEA:14877]
  Location: Cytoplasm
  Evidence for the pathway: by sequence model
Step 2 of 2: Gamma-glutamyl phosphate reductase, gene proA (SPAB_03278), UniProt A9MY02, EC 1.2.1.41
  L-glutamate 5-semialdehyde + phosphate + NADP(+) = L-glutamyl 5-phosphate + NADPH + H(+) [RHEA:19541]
  Location: Cytoplasm
  Function: Catalyzes the NADPH-dependent reduction of L-glutamate 5-phosphate into L-glutamate 5-semialdehyde and phosphate. The product spontaneously undergoes cyclization to form 1-pyrroline-5-carboxylate.
  Evidence for the pathway: by sequence model

Pathway: L-proline biosynthesis (amino-acid biosynthesis) in Salmonella paratyphi B (strain ATCC BAA-1250 / SPB7).
